OR4F29 (olfactory receptor, family 4, subfamily F, member 29)
Signalling relations curated in SPIKE. Organism: Homo sapiens.

- Member of: Olfactory receptors-F4 (family)